A compound

## Properties
  Formula: C16H30O7P2
  Exact mass: 396.1467
  Mol weight: 396.35

## Reactions
  this compound <=> Sodorifen + Diphosphate (R12490, EC 4.2.3.205)
  S-Adenosyl-L-methionine + trans,trans-Farnesyl diphosphate <=> S-Adenosyl-L-homocysteine + this compound (R12524, EC 2.1.1.363)

Name of this compound: Pre-sodorifen diphosphate
KEGG compound C22209

## Cross-references
  PubChem: 405226400
